isoleucine 2-epimerase
KEGG ortholog K20708
EC: 5.1.1.21

[Functional classification]
  KEGG Orthology (KO) > Not Included in Pathway or Brite > Unclassified: metabolism > Enzymes with EC numbers
  Enzymes > 5. Isomerases > 5.1  Racemases and epimerases > 5.1.1  Acting on amino acids and derivatives > 5.1.1.21  isoleucine 2-epimerase

[Cross-references]
  COG: COG0160 COG4992

[References]
  Mutaguchi Y et al. Identification, purification, and characterization of a novel amino acid racemase, isoleucine 2-epimerase, from Lactobacillus species. J Bacteriol 195:5207-15 (2013) PMID:24039265
